Differences in the sulfur metabolic pathway in the different groups, sulfur metabolic pathway is obtained by KEGG
Microbial community and metabolic pathway succession driven by changed nutrient inputs in tailings: effects of different nutrients on tailing remediation. Mingjiang Zhang, et al. Sci Rep. 2017;7:474. PMC5428726, F5
